Pathway figure: Construction Immune Related Feed-Forward Loop Network Reveals Angiotensin II Receptor Blocker as Potential Neuroprotective Drug for Ischemic Stroke
Paper: Construction Immune Related Feed-Forward Loop Network Reveals Angiotensin II Receptor Blocker as Potential Neuroprotective Drug for Ischemic Stroke. Chunrui Bo, et al. Front Genet. 2022;13:811571. PMC8995882, F2
Text mining of the figure suggests these Homo sapiens genes: CCL4L1, CCL4L2, CCL4, CCL5, CCL3, CCL8, CCL2, IL10, CCL11, CCR5, IL1A, CCR2, CCR3, IL10RA, IL10RB, IL1R1, IL1RAP, IL1R2, CXCL8, CXCL12, IL2, IL4, CXCR1, CXCR2, IL2RA, IL2RB, IL2RG, IL17F, IL17A, CXCR3, CXCR4, IL4R, IL17RA, IL17RC, IL13, TNF, TGFBR1, TGFBR2, ACVRL1, IL13RA1, IL13RA2

Caption: Dissection of Cytokine-cytokine receptor interaction pathway. (A) Distribution of immune genes in Cluster 1 in Cytokine-cytokine receptor interaction pathway. (B) Distribution of immune genes in Cluster 2 in Cytokine-cytokine receptor interaction pathway. The nodes colored in yellow with a red circle are immune genes identified in Cluster 1 and 2.
